MNXR114904: vitamin-K-epoxide reductase (warfarin-sensitive)

Reaction: phylloquinone + a protein with a disulfide bond + H2O = 2,3-epoxyphylloquinone + a protein with reduced L-cysteine residues
Mass and charge balanced.
Compounds:
- phylloquinone (MNXM1364296; chebi:18067), C31H46O2, charge 0, SMILES CC1=C(C/C=C(\C)CCC[C@H](C)CCC[C@H](C)CCCC(C)C)C(=O)C2=C(C=CC=C2)C1=O
- a protein with a disulfide bond (MNXM727799; metacycM:Protein-Ox-Disulfides), C6H9N3O2S2*3, charge 0, SMILES [*]N[C@H]1CSSC[C@@H](C([*])=O)N[*]NC1=O
- H2O (WATER; mnx:WATER), H2O, charge 0, SMILES [H]O[H]
- 2,3-epoxyphylloquinone (MNXM1370934; chebi:15759), C31H46O3, charge 0, SMILES C/C(=C\CC12OC1(C)C(=O)C1=C(C=CC=C1)C2=O)CCC[C@H](C)CCC[C@H](C)CCCC(C)C
- a protein with reduced L-cysteine residues (MNXM727801; metacycM:Protein-Red-Disulfides), C6H11N3O2S2*3, charge 0, SMILES [*]N[C@@H](CS)C(=O)N[*]N[C@@H](CS)C([*])=O
EC numbers: 1.17.4.4 (vitamin-K-epoxide reductase (warfarin-sensitive))

The same reaction in each source database:
- MetaCyc 1.1.4.1-RXN: phylloquinone + H2O + a protein with a disulfide bond <= vitamin K 2,3-epoxide + a protein with reduced L-cysteine residues
